RPS10 (Homo sapiens): relations recorded in PhosphoSitePlus

RPS10 has its phosphorylation controlled by AURKB [PMID 22267324, 23186163, 23628362, 24719451].